Pathway figure: Schematic drawing of the major proteins identified within calicoblastic cells
Paper: Cell Biology of Cnidarian-Dinoflagellate Symbiosis. Simon K. Davy, et al. Microbiol Mol Biol Rev. 2012 Jun;76(2):229-261. PMC3372257, F6

Caption: Schematic drawing of the major proteins identified within calicoblastic cells. Calicoblastic cells form an epithelium (calicodermis) whose apical membrane (AM) is attached to the coral skeleton by desmocytes via a hemidesmosome adhesion complex. Their basal pole is close to the mesoglea, a sheet of extracellular matrix proteins. Various transport proteins within calicoblastic cells have been identified or suggested on the basis of pharmacological evidence: ATPases (Na+ pump and Ca2+ pump), antiporters (Na+/Ca2+ antiporter and bicarbonate carrier) and channel proteins (Ca2+ channel). The presence of numerous mitochondria within calicoblastic cells both energizes ion transport and supplies metabolic CO2 as a source of carbon for calcification. The presence of carbonic anhydrase within the extracellular calcifying medium (between the calicodermis and skeleton) facilitates the chemical equilibrium between the different carbon species. In addition, calicoblastic cells synthesize and secrete via vesicles a mixture of macromolecules, called the organic matrix (OM), which acts as an organic framework. Calcium ions may reach this medium both by a paracellular pathway through septate junctions and by transcellular transport, aided by the large surface area of the basal lateral membrane (BLM) of the calicoblastic cells. The symbiont cell may enhance calcification either by altering the physicochemical composition of extracellular fluids by either absorbing CO2 or releasing O2 (1) or by supplying organic compounds to the calicoblastic cells, such as precursors for skeletal organic matrix synthesis or high-energy molecules (2) (see text for more details).
